The β-Amyloid Cleaving Enzyme (BACE1) Family (TC 8.A.32)
========================================================

Transporter Classification Database family. Class 8: Accessory Factors Involved in Transport; subclass 8.A: Auxiliary transport proteins. 6 transport systems.

8.A.32.1.1  β-amyloid cleaving enzyme I, BACE1, of 501 aas and 2 TMSs, N- and C-terminal, of the pepsin/retropepsin-like aspartyl protease superfamily. BACE1 amplified reconstituted M-currents, altered their voltage dependence, accelerated activation, and slowed deactivation by physical association with channel proteins in a beta-subunit-like fashion (Hessler et al. 2015). BACE1 has a unique sulfur rich motif (M462xxxC466xxxM470xxxC474xxxC478) in its TMS which is characteristic for proteins involved in copper ion storage and transport. This motif promotes BACE1 trimerization and binding of copper ions in vitro. It conducts copper ions through a constricted, partially solvated, axial pore. A central P472 induced kink enables copper ions to alternate between different coordination sites including the prominent C466 and M470 (Bittner et al. 2018). In the plasma membranes of the brain, an age-related increase in ApoE and unesterified cholesterol was observed while BACE-1 and APP gene expression was decreased (Sánchez-Melgar et al. 2022).
Example: BACE1 of Homo sapiens (P56817) [Animals]
Protein: BACE1 (P56817) - Beta-secretase 1 - Homo sapiens (Human) - 1 TMS - Membrane / Single-pass type I membrane protein
Structures: 1FKN, 1M4H, 1PY1, 1SGZ, 1TQF, 1UJJ, 1UJK, 1W50, 1W51, 1XN2, 1XN3, 1XS7, 1YM2, 1YM4, 2B8L, 2B8V, 2F3E, 2F3F, 2FDP, 2G94, 2HIZ, 2HM1, 2IQG, 2IRZ, 2IS0, 2NTR, 2OAH, 2OF0, 2OHK, 2OHL, 2OHM, 2OHN, 2OHP, 2OHQ, 2OHR, 2OHS, 2OHT, 2OHU, 2P4J, 2P83, 2P8H, 2PH6, 2PH8, 2Q11, 2Q15, 2QK5, 2QMD, 2QMF, 2QMG, 2QP8, 2QU2, 2QU3, 2QZK, 2QZL, 2VA5, 2VA6, 2VA7, 2VIE, 2VIJ, 2VIY, 2VIZ, 2VJ6, 2VJ7, 2VJ9, 2VKM, 2VNM, 2VNN, 2WEZ, 2WF0, 2WF1, 2WF2, 2WF3, 2WF4, 2WJO, 2ZDZ, 2ZE1, 2ZHR, 2ZHS, 2ZHT, 2ZHU, 2ZHV, 2ZJH, 2ZJI, 2ZJJ, 2ZJK, 2ZJL, 2ZJM, 2ZJN, 3BRA, 3BUF, 3BUG, 3BUH, 3CIB, 3CIC, 3CID, 3CKP, 3CKR, 3DM6, 3DUY, 3DV1, 3DV5, 3EXO, 3FKT, 3H0B, 3HVG, 3HW1, 3IGB, 3IN3, 3IN4, 3IND, 3INE, 3INF, 3INH, 3IVH, 3IVI, 3IXJ, 3K5C, 3KMX, 3KMY, 3KN0, 3L58, 3L59, 3L5B, 3L5C, 3L5D, 3L5E, 3L5F, 2XFI, 2XFJ, 2XFK, 3I25, 3IXK, 3K5D, 3K5F, 3K5G, 3KYR, 3L38, 3L3A, 3LHG, 3LNK, 3LPI, 3LPJ, 3LPK, 3MSJ, 3MSK, 3MSL, 3N4L, 3NSH, 3OHF, 3OHH, 3OOZ, 3PI5, 3QBH, 3QI1, 3R1G, 3R2F, 3RSV, 3RSX, 3RTH, 3RTM, 3RTN, 3RU1, 3RVI, 3S2O, 3S7L, 3S7M, 3SKF, 3SKG, 3TPJ, 3TPL, 3TPP, 3TPR, 3U6A, 3UDH, 3UDJ, 3UDK, 3UDM, 3UDN, 3UDP, 3UDQ, 3UDR, 3UDY, 3UFL, 3UQP, 3UQR, 3UQU, 3UQW, 3UQX, 3VEU, 3VF3, 3VG1, 3VV6, 3VV7, 3VV8, 3WB4, 3WB5, 3ZMG, 3ZOV, 4ACU, 4ACX, 4AZY, 4B00, 4B05, 4B0Q, 4B1C, 4B1D, 4B1E, 4B70, 4B72, 4B77, 4B78, 4BEK, 4BFD, 4D83, 4D85, 4D88, 4D89, 4D8C, 4DH6, 4DI2, 4DJU, 4DJV, 4DJW, 4DJX, 4DJY, 4DPF, 4DPI, 4DUS, 4DV9, 4DVF, 4EWO, 4EXG, 4FCO, 4FGX, 4FM7, 4FM8, 4FRI, 4FRJ, 4FRK, 4FRS, 4FS4, 4FSE, 4FSL, 4GID, 4GMI, 4H1E, 4H3F, 4H3G, 4H3I, 4H3J, 4HA5, 4HZT, 4I0D, 4I0E, 4I0F, 4I0G, 4I0H, 4I0I, 4I0J, 4I0Z, 4I10, 4I11, 4I12, 4I1C, 4IVS, 4IVT, 4J0P, 4J0T, 4J0V, 4J0Y, 4J0Z, 4J17, 4J1C, 4J1E, 4J1F, 4J1H, 4J1I, 4J1K, 4JOO, 4JP9, 4JPC, 4JPE, 4K8S, 4K9H, 4KE0, 4KE1, 4L7G, 4L7H, 4L7J, 4LC7, 4LXA, 4LXK, 4LXM, 4N00, 4PZW, 4PZX, 4R5N, 4R8Y, 4R91, 4R92, 4R93, 4R95, 4RCD, 4RCE, 4RCF, 4RRN, 4RRO, 4RRS, 4TRW, 4TRY, 4TRZ, 4WTU, 4WY1, 4WY6, 4X2L, 4X7I, 4XKX, 4XXS, 4YBI, 4ZPE, 4ZPF, 4ZPG, 4ZSM, 4ZSP, 4ZSQ, 4ZSR, 5CLM, 5DQC, 5ENK, 5ENM, 5EZX, 5EZZ, 5F00, 5F01, 5HD0, 5HDU, 5HDV, 5HDX, 5HDZ, 5HE4, 5HE5, 5HE7, 5HTZ, 5HU0, 5HU1, 5I3V, 5I3W, 5I3X, 5I3Y, 5IE1, 5KQF, 5KR8, 5MBW, 5MCO, 5MCQ, 5MXD, 5QCO, 5QCP, 5QCQ, 5QCR, 5QCS, 5QCT, 5QCU, 5QCV, 5QCW, 5QCX, 5QCY, 5QCZ, 5QD0, 5QD1, 5QD2, 5QD3, 5QD4, 5QD5, 5QD6, 5QD7, 5QD8, 5QD9, 5QDA, 5QDB, 5QDC, 5QDD, 5T1U, 5T1W, 5TOL, 5UYU, 5V0N, 5YGX, 5YGY, 6BFD, 6BFE, 6BFW, 6BFX, 6C2I, 6DHC, 6DMI, 6E3Z, 6EJ2, 6EJ3, 6EQM
OMIM: 604252
PMIDs: 10531052, 10591214, 10591213, 10656250, 11516562, 10574461, 12168954, 16554811, 15489334, 10677483, 11083922, 11466313, 11953458, 14567678, 15286784, 16965550, 16979658, 11021803, 12206667, 15096037, 15451669, 15628850
Pfam: PF00026

8.A.32.1.2  β-secretase 2 of 518 aas and as many as 5 TMSs in a 2 (N-terminal) + 3 (C-terminal) TMS arrangement, BACE2. BACE2 regulates TMEM38B (TRIC-B; TC# 1.A.62.1.3). TMEM38B, whose expression is dependent on BACE2, modulates calcium release from the ER in ocular melanoma, and inhibition of the BACE2/TMEM38B axis may trigger exhaustion of intracellular calcium release while inhibiting tumor progression (He et al. 2021). It is responsible for the proteolytic processing of the amyloid precursor protein (APP) (Yan et al. 1999).
Example: beta-Secretase 2 of Homo sapiens
Protein: BACE2 (Q9Y5Z0) - Beta-secretase 2 - Homo sapiens (Human) - 4 TMS - Membrane / Single-pass type I membrane protein
Structures: 2EWY, 3ZKG, 3ZKI, 3ZKM, 3ZKN, 3ZKQ, 3ZKS, 3ZKX, 3ZL7, 3ZLQ, 4BEL, 4BFB, 6JSZ

8.A.32.1.3  beta-secretase 2 isoform A of 518 aas and 1 or 2 TMSs. It is responsible for the proteolytic processing of the amyloid precursor protein (APP) (Yan et al. 1999).
Example: Eukaryota Metazoa β-secretase of Homo sapiens
Substrates: peptide, protein

8.A.32.1.4  Pro-gastricsin, PGC of 388 aas. It shows a more restricted substrate specificity than pepsin A, but shows preferential cleavage at Tyr-|-Xaa bonds (Hassan et al. 2010). It is a member of the aspartic protease family, including pepsin and chymosin (Richter et al. 1998). It is involved in production of pro-antimicrobial substances in seminal plasma. The crystal structure shows that it is quite similar to that of porcine pepsinogen. The tertiary structure of PGC is bilobal with a large active-site cleft between the lobes. Two aspartyl residues in the center of the cleft, namely Asp32 and Asp215, function as catalytic residues (Hassan et al. 2010).
Example: Pgc of Homo sapiens
Substrates: peptide, protein
Protein: PGC (P20142) - Gastricsin - Homo sapiens (Human) - Secreted
Structures: 1AVF, 1HTR

8.A.32.1.5  Protein aspartic protease in guard cells of 653 aas and 2 TMSs, N- and C-terminal.
Example: Asp prtease of Brassica rapa (field mustard)
Substrates: protein
Protein: XP_018510600 - XP_018510600.1 protein ASPARTIC PROTEASE IN GUARD CELL 2 isoform X1 - Brassica rapa - 1 TMS

8.A.32.1.6  Plasmepsin V in the ER, of 590 aas and 2 TMSs, one N-terminal and one C-terminal (Klemba and Goldberg 2005).
Example: Plasmepsin V of Plasmodium falciparum
Protein: PMV (Q8I6Z5) - Plasmepsin V - Plasmodium falciparum (isolate 3D7) - 2 TMS